Mitophagy in Diabetic Kidney Disease
Mitophagy in Diabetic Kidney Disease. Xiaofeng Zhang, et al. Front Cell Dev Biol. 2021;9:778011. PMC8703169, F3

Related factors regulate FUNDC1, BINP3, and Parkin-mediated mitophagy. Among them, SIRT3 activates Parkin-associated mitophagy by mediating FOXO3a and p53 deacetylation. SIRT3 is involved in the regulation of BNIP3-mediated mitophagy through the ERK-CREB signal transduction axis. p53 is involved in the regulation of mitophagy. The NR4A1/DNA-PKcs/p53 pathway inhibits FUNDC1 and BINP3-mediated mitophagy.

Possible Homo sapiens genes, matched automatically to the figure's text: NR4A1, MST1, SIRT3, SKP2, NIN, TFEB, BNIP3
Possible Mus musculus genes, matched automatically to the figure's text: Nr4a1, Mst1, Sirt3, Skp2, Nin, Tfeb, Bnip3
